Text mining of the figure suggests these Homo sapiens genes: FBP1, GAPDH, PGK1

Caption: Representative coverage of Calvin-Benson cycle enzyme. KEGG pathway map adapted for the ‘Calvin-Benson cycle’ module of ‘Carbon fixation in photosynthetic organisms’ (www.genome.jp/dbget-bin/www_bget?cre00710). Boxes represent proteins in the pathway and are labeled with Enzyme Nomenclature numbers. Proteins are colored according to modifications found in this study: red for redox coverage only and purple for identification of both redox and phosphorylation sites. Proteins are abbreviated by either UniProt or KEGG gene names. An asterisk (*) marked PGK1 to show that it was identified with reversible oxidation in the preliminary experiment, but not in the LFQ datasets.
Paper: The phosphorylated redox proteome of Chlamydomonas reinhardtii: Revealing novel means for regulation of protein structure and function. Evan W. McConnell, et al. Redox Biol. 2018 Jul;17:35-46. PMC6006682, F4
Pathway figure: Representative coverage of Calvin-Benson cycle enzyme
